A KEGG ortholog group

[Pathways]
* Exopolysaccharide biosynthesis (map00543)

The ortholog described above: exopolysaccharide production protein ExoZ
KEGG ortholog K16568
Symbol: exoZ

[Cross-references]
* COG: COG1835

[References]
* Skorupska A et al. Rhizobial exopolysaccharides: genetic control and symbiotic functions. Microb Cell Fact 5:7 (2006) doi:10.1186/1475-2859-5-7
* Buendia AM et al. The Rhizobium meliloti exoZl exoB fragment of megaplasmid 2: ExoB functions as a UDP-glucose 4-epimerase and ExoZ shows homology to NodX of Rhizobium leguminosarum biovar viciae strain TOM. Mol Microbiol 5:1519-30 (1991) PMID:1787800
